Employing mitochondria-targeted drugs to alter immune regulation
Mitochondria-targeted strategies in tumor immunity. Xudong Cheng, et al. Front Immunol. 2025;16(NA). PMC12611915, F9

Employing mitochondria-targeted drugs to alter immune regulation. Mitochondrial targeting strategy drugs can affect tumor immunity through multiple pathways. Acting on glycolysis such as MET, DHTS, Mito-DCA; Acting on ROS such as CuPpIX, Mito-FFA, and SLNP/ICG; Acting on OXPHOS: Mito-DCA, Mito-Q, Mito-ATO; Acting on ICD such as nMOF, MLipRIRNPs, BTO/BP-HA; Acting on mtDNA such as PF, Ru (II), and LIDs; Acting on CD8+ T cell glucose metabolism such as metformin and Mito-ATO; Acting on PD-1 such as PTX@Alb and HSA-ATONPs

Candidate Homo sapiens genes, from OCR of the figure and alias matching: IL18, LAP, CGAS, NF1, TAM, LDHA, FAS, TLR9, NLRP3, FOXP3, MTOR
